Category: Non-receptor class
Organism: Homo sapiens
Source: UniProt family, subfamily

Members (11):
1. PTPN13, PTPN14, PTPN20, PTPN21, PTPN23, PTPN3, PTPN4, PTPN5, PTPN7, STYX, STYXL1